RHEA:23288: acetaldehyde dehydrogenase (acetylating)

Enzyme classification: EC 1.2.1.10, acetaldehyde dehydrogenase (acetylating)
Equation: acetaldehyde + NAD(+) + CoA = acetyl-CoA + NADH + H(+)
Left side:
- acetaldehyde: CHEBI:15343; formula C2H4O, charge 0; SMILES CC=O
- NAD(+) [NAD(1−)]: CHEBI:57540; formula C21H26N7O14P2, charge -1; SMILES NC(=O)c1ccc[n+]([C@@H]2O[C@H](COP(=O)([O-])OP(=O)([O-])OC[C@H]3O[C@@H](n4cnc5c(N)ncnc54)[C@H](O)[C@@H]3O)[C@@H](O)[C@H]2O)c1
- CoA [coenzyme A(4−)]: CHEBI:57287; formula C21H32N7O16P3S, charge -4; SMILES CC(C)(COP(=O)([O-])OP(=O)([O-])OC[C@H]1O[C@@H](n2cnc3c(N)ncnc32)[C@H](O)[C@@H]1OP(=O)([O-])[O-])[C@@H](O)C(=O)NCCC(=O)NCCS
Right side:
- acetyl-CoA [acetyl-CoA(4−)]: CHEBI:57288; formula C23H34N7O17P3S, charge -4; SMILES CC(=O)SCCNC(=O)CCNC(=O)[C@H](O)C(C)(C)COP(=O)([O-])OP(=O)([O-])OC[C@H]1O[C@@H](n2cnc3c(N)ncnc32)[C@H](O)[C@@H]1OP(=O)([O-])[O-]
- NADH [NADH(2−)]: CHEBI:57945; formula C21H27N7O14P2, charge -2; SMILES NC(=O)C1=CN([C@@H]2O[C@H](COP(=O)([O-])OP(=O)([O-])OC[C@H]3O[C@@H](n4cnc5c(N)ncnc54)[C@H](O)[C@@H]3O)[C@@H](O)[C@H]2O)C=CC1
- H(+) [hydron]: CHEBI:15378; formula H, charge 1; SMILES [H+]
Reaction SMILES (left to right): [H]C(C)=O.NC(=O)C1=CC=C[N+]([C@@H]2O[C@H](COP(=O)([O-])OP(=O)([O-])OC[C@H]3O[C@@H](N4C=NC5=C4N=CN=C5N)[C@H](O)[C@@H]3O)[C@@H](O)[C@H]2O)=C1.CC(C)(COP(=O)([O-])OP(=O)([O-])OC[C@H]1O[C@@H](N2C=NC3=C2N=CN=C3N)[C@H](O)[C@@H]1OP(=O)([O-])[O-])[C@@H](O)C(=O)NCCC(=O)NCCS>>CC(=O)SCCNC(=O)CCNC(=O)[C@H](O)C(C)(C)COP(=O)([O-])OP(=O)([O-])OC[C@H]1O[C@@H](N2C=NC3=C2N=CN=C3N)[C@H](O)[C@@H]1OP(=O)([O-])[O-].NC(=O)C1=CN([C@@H]2O[C@H](COP(=O)([O-])OP(=O)([O-])OC[C@H]3O[C@@H](N4C=NC5=C4N=CN=C5N)[C@H](O)[C@@H]3O)[C@@H](O)[C@H]2O)C=CC1.[H+]
Status: approved, chemically balanced.
Gene Ontology function: GO:0008774 acetaldehyde dehydrogenase (acetylating, NAD+) activity
Cross-references: EcoCyc ACETALD-DEHYDROG-RXN; MetaCyc ACETALD-DEHYDROG-RXN; KEGG R00228

Enzymes curated in Swiss-Prot (172 proteins, 117 organisms):
- Bilophila wadsworthia (strain 3_1_6): adhE, Acetaldehyde dehydrogenase (acetylating) (E5Y379; physiological direction left-to-right; experimental; PMID:30718429)
- Entamoeba histolytica (strain ATCC 30459 / HM-1:IMSS / ABRM): ADH2, Aldehyde-alcohol dehydrogenase 2 (Q24803; experimental; PMID:7935603, PMID:7980441)
- Escherichia coli (strain K12): adhE, Bifunctional aldehyde-alcohol dehydrogenase AdhE (P0A9Q7; physiological direction right-to-left; experimental; PMID:10612730, PMID:10922373, PMID:17280641, PMID:2015910); eutE, Acetaldehyde dehydrogenase (acetylating) EutE (P77445; by similarity); mhpF, Acetaldehyde dehydrogenase (P77580; by sequence model)
- Mycobacterium tuberculosis (strain ATCC 25618 / H37Rv): hsaG, Propanal dehydrogenase (CoA-propanoylating) (P9WQH3; physiological direction left-to-right; experimental; PMID:23614353)
- Pseudomonas sp. (strain CF600): dmpF, Acetaldehyde dehydrogenase (Q52060; experimental; PMID:8419288)
- Salmonella typhimurium (strain LT2 / SGSC1412 / ATCC 700720): eutE, Acetaldehyde dehydrogenase (acetylating) EutE (P41793; physiological direction left-to-right and right-to-left; experimental; PMID:21803884)
- Thermus thermophilus (strain ATCC 27634 / DSM 579 / HB8): TTHB247, Acetaldehyde dehydrogenase (Q53WH9; experimental; PMID:22316175)
- Acidovorax sp. (strain JS42): Ajs_0223, Acetaldehyde dehydrogenase (A1W2K2; by sequence model)
- Albidiferax ferrireducens (strain ATCC BAA-621 / DSM 15236 / T118) (Rhodoferax ferrireducens): Rfer_0455, Acetaldehyde dehydrogenase (Q221U6; by sequence model)
- Alkalilimnicola ehrlichii (strain ATCC BAA-1101 / DSM 17681 / MLHE-1): Mlg_2461, Acetaldehyde dehydrogenase (Q0A5T6; by sequence model)
- Azoarcus olearius: lapF, Acetaldehyde dehydrogenase 1 (A1K6L8; by sequence model); mhpF, Acetaldehyde dehydrogenase 2/3 (A1K6Y5; by sequence model)
- Azotobacter vinelandii (strain DJ / ATCC BAA-1303): Avin_42130, Acetaldehyde dehydrogenase 4 (C1DF11; by sequence model); xylQ, Acetaldehyde dehydrogenase 1 (C1DMT1; by sequence model); lapF, Acetaldehyde dehydrogenase 3 (C1DN56; by sequence model); mhpF, Acetaldehyde dehydrogenase 2 (C1DRI9; by sequence model)
- Bacillus cereus (strain 03BB102): BCA_2154, Acetaldehyde dehydrogenase (C1ERL6; by sequence model)
- Bacillus cereus (strain ATCC 10987 / NRS 248): BCE_2156, Acetaldehyde dehydrogenase (Q739I5; by sequence model)
- Bacillus thuringiensis (strain Al Hakam): BALH_1843, Acetaldehyde dehydrogenase (A0RD69; by sequence model)
- Bordetella avium (strain 197N): bphG, Acetaldehyde dehydrogenase (Q2KXU8; by sequence model)
- Brevibacillus brevis (strain 47 / JCM 6285 / NBRC 100599): BBR47_29770, Acetaldehyde dehydrogenase (C0ZDU5; by sequence model)
- Burkholderia cenocepacia (strain ATCC BAA-245 / DSM 16553 / LMG 16656 / NCTC 13227 / J2315 / CF5610) (Burkholderia cepacia (strain J2315)): BceJ2315_55590, Acetaldehyde dehydrogenase 2 (B4EFI8; by sequence model); mhpF, Acetaldehyde dehydrogenase 1 (B4EK77; by sequence model)
- Burkholderia cepacia (Pseudomonas cepacia): bphG, Acetaldehyde dehydrogenase (Q2VLC6; by sequence model)
- Burkholderia lata (strain ATCC 17760 / DSM 23089 / LMG 22485 / NCIMB 9086 / R18194 / 383): Bcep18194_B2960, Acetaldehyde dehydrogenase 3 (Q390P5; by sequence model); Bcep18194_B1458, Acetaldehyde dehydrogenase 2 (Q396N9; by sequence model); Bcep18194_B1187, Acetaldehyde dehydrogenase 1 (Q397R0; by sequence model); Bcep18194_C7645, Acetaldehyde dehydrogenase 4 (Q39LH7; by sequence model)
- Burkholderia pseudomallei (strain 1106a): BURPS1106A_A2455, Acetaldehyde dehydrogenase (A3P826; by sequence model)
- Burkholderia pseudomallei (strain 1710b): mhpF, Acetaldehyde dehydrogenase (Q3JK54; by sequence model)
- Burkholderia pseudomallei (strain 668): BURPS668_A2591, Acetaldehyde dehydrogenase (A3NML3; by sequence model)
- Burkholderia pseudomallei (strain K96243): mhpF, Acetaldehyde dehydrogenase (Q63JB0; by sequence model)
- Burkholderia thailandensis (strain ATCC 700388 / DSM 13276 / CCUG 48851 / CIP 106301 / E264): mhpF, Acetaldehyde dehydrogenase (Q2T7T0; by sequence model)
- Burkholderia vietnamiensis (strain G4 / LMG 22486) (Burkholderia cepacia (strain R1808)): Bcep1808_5385, Acetaldehyde dehydrogenase 1 (A4JPX8; by sequence model); Bcep1808_7604, Acetaldehyde dehydrogenase 2 (A4JW24; by sequence model)
- Carboxydothermus hydrogenoformans (strain ATCC BAA-161 / DSM 6008 / Z-2901): mhpF, Acetaldehyde dehydrogenase (Q3ACM1; by sequence model)
- Chloroflexus aggregans (strain MD-66 / DSM 9485): Cagg_2033, Acetaldehyde dehydrogenase (B8GBV4; by sequence model)
- Chloroflexus aurantiacus (strain ATCC 29364 / DSM 637 / Y-400-fl): Chy400_1472, Acetaldehyde dehydrogenase (B9LCM0; by sequence model)
- Chloroflexus aurantiacus (strain ATCC 29366 / DSM 635 / J-10-fl): Caur_1350, Acetaldehyde dehydrogenase (A9W9U2; by sequence model)
- Comamonas testosteroni (Pseudomonas testosteroni): tesF, Acetaldehyde dehydrogenase 1 (Q83VZ4; by sequence model); aphF, Acetaldehyde dehydrogenase 2 (Q9RHN2; by sequence model); mhpF, Acetaldehyde dehydrogenase 3 (Q9S153; by sequence model)
- Cupriavidus metallidurans (strain ATCC 43123 / DSM 2839 / NBRC 102507 / CH34) (Ralstonia metallidurans): Rmet_5208, Acetaldehyde dehydrogenase 2 (Q1LCQ9; by sequence model); Rmet_1320, Acetaldehyde dehydrogenase 1 (Q1LNS3; by sequence model)
- Cupriavidus necator (strain ATCC 17699 / DSM 428 / KCTC 22496 / NCIMB 10442 / H16 / Stanier 337) (Ralstonia eutropha): H16_B0596, Acetaldehyde dehydrogenase 2 (Q0K3N1; by sequence model); mhpF, Acetaldehyde dehydrogenase 1 (Q0K3S6; by sequence model)
- Cupriavidus pinatubonensis (strain JMP 134 / LMG 1197) (Cupriavidus necator (strain JMP 134)): Reut_B5824, Acetaldehyde dehydrogenase (Q46NW7; by sequence model)
- Cupriavidus taiwanensis (strain DSM 17343 / BCRC 17206 / CCUG 44338 / CIP 107171 / LMG 19424 / R1) (Ralstonia taiwanensis (strain LMG 19424)): mhpF, Acetaldehyde dehydrogenase (B2AIJ6; by sequence model)
- Dechloromonas aromatica (strain RCB): Daro_3807, Acetaldehyde dehydrogenase 5 (Q479E6; by sequence model); Daro_3783, Acetaldehyde dehydrogenase 4 (Q479G9; by sequence model); Daro_3239, Acetaldehyde dehydrogenase 3 (Q47B12; by sequence model); Daro_1355, Acetaldehyde dehydrogenase 2 (Q47GC7; by sequence model); Daro_0906, Acetaldehyde dehydrogenase 1 (Q47HL9; by sequence model)
- Desulfitobacterium hafniense (strain DSM 10664 / DCB-2): Dhaf_1244, Acetaldehyde dehydrogenase (B8G186; by sequence model)
- Escherichia coli (strain 55989 / EAEC): mhpF, Acetaldehyde dehydrogenase (B7L507; by sequence model)
- Escherichia coli (strain ATCC 8739 / DSM 1576 / NBRC 3972 / NCIMB 8545 / WDCM 00012 / Crooks): mhpF, Acetaldehyde dehydrogenase (B1J0S8; by sequence model)
- Escherichia coli (strain K12 / MC4100 / BW2952): mhpF, Acetaldehyde dehydrogenase (C4ZTB5; by sequence model)
- Escherichia coli (strain SE11): mhpF, Acetaldehyde dehydrogenase (B6HZX7; by sequence model)
- Escherichia coli (strain SMS-3-5 / SECEC): mhpF, Acetaldehyde dehydrogenase (B1LIN6; by sequence model)
- Escherichia coli O139:H28 (strain E24377A / ETEC): mhpF, Acetaldehyde dehydrogenase (A7ZI98; by sequence model)
- Escherichia coli O157:H7: adhE, Bifunctional aldehyde-alcohol dehydrogenase AdhE (P0A9Q8; physiological direction right-to-left; by similarity); mhpF, Acetaldehyde dehydrogenase (Q8X5J9; by sequence model)
- Escherichia coli O157:H7 (strain EC4115 / EHEC): mhpF, Acetaldehyde dehydrogenase (B5Z2Q6; by sequence model)
- Escherichia coli O17:K52:H18 (strain UMN026 / ExPEC): mhpF, Acetaldehyde dehydrogenase (B7N8Q8; by sequence model)
- Escherichia coli O7:K1 (strain IAI39 / ExPEC): mhpF, Acetaldehyde dehydrogenase (B7NK04; by sequence model)
- Escherichia coli O8 (strain IAI1): mhpF, Acetaldehyde dehydrogenase (B7M2Z9; by sequence model)
- Escherichia coli O81 (strain ED1a): mhpF, Acetaldehyde dehydrogenase (B7MPB8; by sequence model)
- Escherichia coli O9:H4 (strain HS): mhpF, Acetaldehyde dehydrogenase (A7ZWZ8; by sequence model)
- Geobacillus genomosp. 3: nahO, Acetaldehyde dehydrogenase (Q764S1; by sequence model)
- Geobacillus stearothermophilus (Bacillus stearothermophilus): pheF, Acetaldehyde dehydrogenase (B0VXM6; by sequence model)
- Geobacillus thermodenitrificans (strain NG80-2): nbaJ, Acetaldehyde dehydrogenase (A4IT43; by sequence model)
- Klebsiella pneumoniae subsp. pneumoniae (strain ATCC 700721 / MGH 78578): mhpF, Acetaldehyde dehydrogenase (A6TAC5; by sequence model)
- Klebsiella variicola (strain 342) (Klebsiella pneumoniae): mhpF, Acetaldehyde dehydrogenase (B5XQJ3; by sequence model)
- Leptothrix cholodnii (strain ATCC 51168 / LMG 8142 / SP-6) (Leptothrix discophora (strain SP-6)): Lcho_3341, Acetaldehyde dehydrogenase (B1Y2E6; by sequence model)
- Marinomonas sp. (strain MWYL1): Mmwyl1_3802, Acetaldehyde dehydrogenase (A6W1X2; by sequence model)
- Metapseudomonas furukawaii (Pseudomonas furukawaii): salG, Acetaldehyde dehydrogenase 1 (Q4F8I0; by sequence model); bphX2, Acetaldehyde dehydrogenase 2 (Q52039; by sequence model)
- Methylibium petroleiphilum (strain ATCC BAA-1232 / LMG 22953 / PM1): Mpe_A2267, Acetaldehyde dehydrogenase 1 (A2SI34; by sequence model); Mpe_A3322, Acetaldehyde dehydrogenase 2 (A2SL36; by sequence model)
- Methylocella silvestris (strain DSM 15510 / CIP 108128 / LMG 27833 / NCIMB 13906 / BL2): Msil_1478, Acetaldehyde dehydrogenase (B8ESV1; by sequence model)
- Moorella thermoacetica (strain ATCC 39073 / JCM 9320): Moth_1776, Acetaldehyde dehydrogenase (Q2RHL2; by sequence model)
- Mycobacterium avium (strain 104): MAV_0626, Acetaldehyde dehydrogenase (A0QAG8; by sequence model)
- Mycobacterium bovis (strain ATCC BAA-935 / AF2122/97): hsaG, Propanal dehydrogenase (CoA-propanoylating) (Q7TTR4; physiological direction left-to-right; by similarity)
- Mycobacterium bovis (strain BCG / Pasteur 1173P2): hsaG, Propanal dehydrogenase (CoA-propanoylating) (A1KPM0; physiological direction left-to-right; by similarity)
- Mycobacterium bovis (strain BCG / Tokyo 172 / ATCC 35737 / TMC 1019): hsaG, Propanal dehydrogenase (CoA-propanoylating) (C1AHZ3; physiological direction left-to-right; by similarity)
- Mycobacterium marinum (strain ATCC BAA-535 / M): mhpF, Acetaldehyde dehydrogenase 1 (B2HGH0; by sequence model); MMAR_5022, Acetaldehyde dehydrogenase 2 (B2HI26; by sequence model)
- Mycobacterium sp. (strain JLS): Mjls_4223, Acetaldehyde dehydrogenase 1 (A3Q4B8; by sequence model); Mjls_5043, Acetaldehyde dehydrogenase 2 (A3Q6N0; by sequence model)
- Mycobacterium sp. (strain KMS): Mkms_4748, Acetaldehyde dehydrogenase 1 (A1UM81; by sequence model); Mkms_5834, Acetaldehyde dehydrogenase 2 (A1UQA0; by sequence model)
- Mycobacterium sp. (strain MCS): Mmcs_5437, Acetaldehyde dehydrogenase 2 (Q1B0P7; by sequence model); Mmcs_4660, Acetaldehyde dehydrogenase 1 (Q1B2X0; by sequence model)
- Mycobacterium tuberculosis (strain ATCC 25177 / H37Ra): hsaG, Propanal dehydrogenase (CoA-propanoylating) (A5U8K9; physiological direction left-to-right; by similarity)
- Mycobacterium tuberculosis (strain CDC 1551 / Oshkosh): hsaG, Propanal dehydrogenase (CoA-propanoylating) (P9WQH2; physiological direction left-to-right; by similarity)
- Mycobacterium ulcerans (strain Agy99): mhpF, Acetaldehyde dehydrogenase 1 (A0PR19; by sequence model); MUL_4096, Acetaldehyde dehydrogenase 2 (A0PUX3; by sequence model)
- Mycobacteroides abscessus (strain ATCC 19977 / DSM 44196 / CCUG 20993 / CIP 104536 / JCM 13569 / NCTC 13031 / TMC 1543 / L948) (Mycobacterium abscessus): MAB_0625, Acetaldehyde dehydrogenase 1 (B1MH39; by sequence model); MAB_4374, Acetaldehyde dehydrogenase 2 (B1MJT8; by sequence model)
- Mycolicibacterium gilvum (strain PYR-GCK) (Mycobacterium gilvum (strain PYR-GCK)): Mflv_1521, Acetaldehyde dehydrogenase (A4T7U3; by sequence model)
- Mycolicibacterium paratuberculosis (strain ATCC BAA-968 / K-10) (Mycobacterium paratuberculosis): MAP_0532, Acetaldehyde dehydrogenase (Q743Q9; by sequence model)
- Mycolicibacterium smegmatis (strain ATCC 700084 / mc(2)155) (Mycobacterium smegmatis): MSMEG_4149, Acetaldehyde dehydrogenase 1 (A0QZU1; by sequence model); mhpF, Acetaldehyde dehydrogenase 2 (A0R4S7; by sequence model)
- Mycolicibacterium vanbaalenii (strain DSM 7251 / JCM 13017 / BCRC 16820 / KCTC 9966 / NRRL B-24157 / PYR-1) (Mycobacterium vanbaalenii): Mvan_4392, Acetaldehyde dehydrogenase 2 (A1TDB8; by sequence model); Mvan_5235, Acetaldehyde dehydrogenase 3 (A1TFQ6; by sequence model)
- Nocardia farcinica (strain IFM 10152): NFA_33190, Acetaldehyde dehydrogenase 3 (Q5YUH5; by sequence model); NFA_30500, Acetaldehyde dehydrogenase 2 (Q5YV94; by sequence model); NFA_4660, Acetaldehyde dehydrogenase 1 (Q5Z2N3; by sequence model)
- Nocardioides sp. (strain ATCC BAA-499 / JS614): Noca_1650, Acetaldehyde dehydrogenase 1 (A1SH78; by sequence model); Noca_2150, Acetaldehyde dehydrogenase 2 (A1SIM4; by sequence model)
- Novosphingobium aromaticivorans (Sphingomonas aromaticivorans): xylQ, Acetaldehyde dehydrogenase (O85978; by sequence model)
- Novosphingobium aromaticivorans (strain ATCC 700278 / DSM 12444 / CCUG 56034 / CIP 105152 / NBRC 16084 / F199): Saro_3853, Acetaldehyde dehydrogenase 2 (A4XDT7; by sequence model); Saro_3688, Acetaldehyde dehydrogenase 1 (A4XF36; by sequence model)
- Paraburkholderia phymatum (strain DSM 17167 / CIP 108236 / LMG 21445 / STM815) (Burkholderia phymatum): Bphy_3511, Acetaldehyde dehydrogenase 1 (B2JLM7; by sequence model); Bphy_4538, Acetaldehyde dehydrogenase 2 (B2JQV9; by sequence model)
- Paraburkholderia phytofirmans (strain DSM 17436 / LMG 22146 / PsJN) (Burkholderia phytofirmans): Bphyt_1467, Acetaldehyde dehydrogenase (B2T2S1; by sequence model)
- Paraburkholderia xenovorans (strain LB400): Bxeno_B0694, Acetaldehyde dehydrogenase 3 (Q13QH7; by sequence model); amnH, Acetaldehyde dehydrogenase 2 (Q13VU2; by sequence model); Bxeno_A0903, Acetaldehyde dehydrogenase 1 (Q143P8; by sequence model); bphJ, Acetaldehyde dehydrogenase 4 (Q79AF6)
- Parafrankia sp. (strain EAN1pec): Franean1_2883, Acetaldehyde dehydrogenase 1 (A8LAA2; by sequence model); Franean1_4744, Acetaldehyde dehydrogenase 2 (A8LEP9; by sequence model)
- Pectobacterium atrosepticum (strain SCRI 1043 / ATCC BAA-672) (Erwinia carotovora subsp. atroseptica): mhpF, Acetaldehyde dehydrogenase (Q6D797; by sequence model)
- Pelotomaculum thermopropionicum (strain DSM 13744 / JCM 10971 / SI): mhpF, Acetaldehyde dehydrogenase (A5D522; by sequence model)
- Polaromonas naphthalenivorans (strain CJ2): Pnap_4143, Acetaldehyde dehydrogenase (A1VUV2; by sequence model)
- Polaromonas sp. (strain JS666 / ATCC BAA-500): Bpro_5135, Acetaldehyde dehydrogenase (Q120P0; by sequence model)
- Pseudoalteromonas translucida (strain TAC 125): mhpF, Acetaldehyde dehydrogenase (Q3IEN6; by sequence model)
- Pseudomonas fluorescens: nbaJ, Acetaldehyde dehydrogenase (Q83V30; by sequence model)
- Pseudomonas putida (Arthrobacter siderocapsulatus): cbzQ, Acetaldehyde dehydrogenase (Q49KG0; by sequence model)
- Pseudomonas putida (strain ATCC 700007 / DSM 6899 / JCM 31910 / BCRC 17059 / LMG 24140 / F1): Pput_2874, Acetaldehyde dehydrogenase 1 (A5W4E5; by sequence model); Pput_2889, Acetaldehyde dehydrogenase 2 (A5W4F9; by sequence model)
- Pseudomonas putida (strain W619): PputW619_2008, Acetaldehyde dehydrogenase 2 (B1J6Y2; by sequence model); PputW619_1983, Acetaldehyde dehydrogenase 1 (B1J6Y6; by sequence model)
- Pseudomonas sp: amnH, Acetaldehyde dehydrogenase (Q9KWS1; by sequence model)
- Ralstonia nicotianae (strain ATCC BAA-1114 / GMI1000) (Ralstonia solanacearum): dmpF, Acetaldehyde dehydrogenase (Q8XRG0; by sequence model)
- Ralstonia pickettii (strain 12J): Rpic_4618, Acetaldehyde dehydrogenase (B2UJF2; by sequence model)
- Rhizobium rhizogenes (strain K84 / ATCC BAA-868) (Agrobacterium radiobacter): Arad_7256, Acetaldehyde dehydrogenase (B9JML7; by sequence model)
- Rhizorhabdus wittichii (strain DSM 6014 / CCUG 31198 / JCM 15750 / NBRC 105917 / EY 4224 / RW1) (Sphingomonas wittichii): Swit_1640, Acetaldehyde dehydrogenase 1/2 (A5V6T7; by sequence model); Swit_4924, Acetaldehyde dehydrogenase 3 (A5VGU5; by sequence model)
- Rhodococcus erythropolis (strain PR4 / NBRC 100887): RER_07400, Acetaldehyde dehydrogenase 1 (C0ZPX0; by sequence model); RER_57570, Acetaldehyde dehydrogenase 2 (C0ZU49; by sequence model)
- Rhodococcus jostii (strain RHA1): RHA1_ro10116, Acetaldehyde dehydrogenase 7 (Q0RWM7; by sequence model); hpdG, Acetaldehyde dehydrogenase 6 (Q0RXC4; by sequence model); RHA1_ro08084, Acetaldehyde dehydrogenase 5 (Q0S005; by sequence model); RHA1_ro05800, Acetaldehyde dehydrogenase 4 (Q0S4F9; by sequence model); hsaG, Acetaldehyde dehydrogenase 3 (Q0S816; by sequence model); RHA1_ro03866, Acetaldehyde dehydrogenase 2 (Q0S9X0; by sequence model); RHA1_ro00516, Acetaldehyde dehydrogenase 1 (Q0SJD4; by sequence model)
- Rhodococcus opacus (strain B4): ROP_54060, Acetaldehyde dehydrogenase 4 (C1AVG3; by sequence model); ROP_58610, Acetaldehyde dehydrogenase 5 (C1AYB3; by sequence model); cmtH, Acetaldehyde dehydrogenase 1 (C1B7L1; by sequence model); ROP_37350, Acetaldehyde dehydrogenase 2 (C1B8H9; by sequence model); ROP_44490, Acetaldehyde dehydrogenase 3 (C1BAJ3; by sequence model); ROP_pROB02-02250, Acetaldehyde dehydrogenase 6 (C1BE29; by sequence model)
- Roseiflexus castenholzii (strain DSM 13941 / HLO8): Rcas_2411, Acetaldehyde dehydrogenase (A7NLU3; by sequence model)
- Roseiflexus sp. (strain RS-1): RoseRS_2572, Acetaldehyde dehydrogenase (A5UWE5; by sequence model)
- Salinispora arenicola (strain CNS-205): Sare_3901, Acetaldehyde dehydrogenase 1 (A8M1N1; by sequence model); Sare_4566, Acetaldehyde dehydrogenase 2 (A8M6W7; by sequence model)
- Salinispora tropica (strain ATCC BAA-916 / DSM 44818 / JCM 13857 / NBRC 105044 / CNB-440): Strop_3526, Acetaldehyde dehydrogenase (A4XAK8; by sequence model)
- Shewanella halifaxensis (strain HAW-EB4): Shal_2089, Acetaldehyde dehydrogenase (B0TTT0; by sequence model)
- Shewanella pealeana (strain ATCC 700345 / ANG-SQ1): Spea_2117, Acetaldehyde dehydrogenase (A8H4F0; by sequence model)
- Shewanella woodyi (strain ATCC 51908 / MS32): Swoo_1391, Acetaldehyde dehydrogenase (B1KJL0; by sequence model)
- Shigella sonnei (strain Ss046): mhpF, Acetaldehyde dehydrogenase (Q3Z555; by sequence model)
- Sphingobium yanoikuyae (Sphingomonas yanoikuyae): xylQ, Acetaldehyde dehydrogenase (A2TC44; by sequence model)
- Spirochaeta aurantia: Acetaldehyde dehydrogenase (Q0PHY0; by sequence model)
- Streptomyces griseus subsp. griseus (strain JCM 4626 / CBS 651.72 / NBRC 13350 / KCC S-0626 / ISP 5235): SGR_565, Acetaldehyde dehydrogenase (B1VRH6; by sequence model)
- Stutzerimonas stutzeri (Pseudomonas stutzeri): nahO, Acetaldehyde dehydrogenase (Q9ZI57; by sequence model)
- Thermomicrobium roseum (strain ATCC 27502 / DSM 5159 / P-2): trd_1393, Acetaldehyde dehydrogenase (B9L2J1; by sequence model)
- Verminephrobacter eiseniae (strain EF01-2): Veis_2782, Acetaldehyde dehydrogenase (A1WLL3; by sequence model)
- Xanthobacter versatilis: Xaut_0937, Acetaldehyde dehydrogenase (A7IDU5; by sequence model)

Literature: PMID:23614353
